Organism: Homo sapiens
Source: HGNC, mainclass

Members (6):
1. AGMO, CH25H, FA2H, FAXDC2, MSMO1, SC5D

Category: Fatty acid hydroxylase domain containing